Curated chemical-gene interactions, Comparative Toxicogenomics Database
Organism: Homo sapiens

Effects on cell and tissue processes:
- [[Omeprazole results in increased susceptibility to Cisplatin] which affects ribonucleotide metabolic process] which affects the abundance of the compound, in A549 Cells (PMID 35447140)

Compound: 5-formamidoimidazole-4-carboxamide ribotide (MeSH C062030)
